SBML model, repository sybila/biodivine-boolean-models: source.multivalued


Species
- EGFR_stimulus: levels 0-1. EGFR_stimulus is an input node marked with an auto-regulation.
- FGFR3_stimulus: levels 0-1. FGFR3_stimulus is an input node marked with an auto-regulation.
- DNAdamage: levels 0-1. DNAdamage is an input node marked with an auto-regulation.
- GrowthInhibitors: levels 0-1. GrowthInhibitors is an input node marked with an auto-regulation.
- Proliferation: levels 0-1
- Apoptosis: levels 0-2
- Growth_Arrest: levels 0-1
- EGFR: levels 0-1
- FGFR3: levels 0-1
- RAS: levels 0-1
- E2F1: levels 0-2
- E2F3: levels 0-2
- CyclinD1: levels 0-1
- CyclinE1: levels 0-1
- CyclinA: levels 0-1
- CDC25A: levels 0-1
- p16INK4a: levels 0-1
- RB1: levels 0-1
- RBL2: levels 0-1
- p21CIP: levels 0-1
- ATM: levels 0-2
- CHEK1_2: levels 0-2
- MDM2: levels 0-1
- TP53: levels 0-1
- p14ARF: levels 0-1
- PTEN: levels 0-1
- PI3K: levels 0-1
- AKT: levels 0-1
- GRB2: levels 0-1
- SPRY: levels 0-1

Logical rules
- EGFR_stimulus: level 1 if EGFR_stimulus = 1; otherwise 0
   inputs: EGFR_stimulus (activates)
- FGFR3_stimulus: level 1 if FGFR3_stimulus = 1; otherwise 0
   inputs: FGFR3_stimulus (activates)
- DNAdamage: level 1 if DNAdamage = 1; otherwise 0
   inputs: DNAdamage (activates)
- GrowthInhibitors: level 1 if GrowthInhibitors = 1; otherwise 0
   inputs: GrowthInhibitors (activates)
- Proliferation: level 1 if CyclinE1 = 0 and CyclinA = 1 or CyclinE1 = 1; otherwise 0
   inputs: CyclinE1 (activates), CyclinA (activates)
- Apoptosis: level 1 if E2F1 <= 1 and TP53 = 1; level 2 if E2F1 = 2; otherwise 0
   inputs: E2F1 (activates), TP53 (activates)
- Growth_Arrest: level 1 if RB1 = 0 and RBL2 = 0 and p21CIP = 1 or RB1 = 0 and RBL2 = 1 or RB1 = 1; otherwise 0
   inputs: RB1 (activates), RBL2 (activates), p21CIP (activates)
- EGFR: level 1 if EGFR_stimulus = 0 and FGFR3 = 0 and GRB2 = 0 and SPRY = 1 or EGFR_stimulus = 1 and FGFR3 = 0 and GRB2 = 0; otherwise 0
   inputs: EGFR_stimulus (activates), FGFR3 (inhibits), GRB2 (inhibits), SPRY (activates)
- FGFR3: level 1 if FGFR3_stimulus = 1 and EGFR = 0 and GRB2 = 0; otherwise 0
   inputs: FGFR3_stimulus (activates), EGFR (inhibits), GRB2 (inhibits)
- RAS: level 1 if EGFR = 0 and FGFR3 = 0 and GRB2 = 1 or EGFR = 0 and FGFR3 = 1 or EGFR = 1; otherwise 0
   inputs: EGFR (activates), FGFR3 (activates), GRB2 (activates)
- E2F1: level 1 if RAS = 0 and E2F3 = 1 and RB1 = 0 and RBL2 = 0 or RAS = 0 and E2F3 = 2 and RB1 = 0 and RBL2 = 0 and ATM <= 1 or RAS = 0 and E2F3 = 2 and RB1 = 0 and RBL2 = 0 and ATM = 2 and CHEK1_2 <= 1 or RAS = 1 and RB1 = 0 and RBL2 = 0 and ATM <= 1 or RAS = 1 and RB1 = 0 and RBL2 = 0 and ATM = 2 and CHEK1_2 <= 1; level 2 if RAS = 0 and E2F3 = 2 and RB1 = 0 and RBL2 = 0 and ATM = 2 and CHEK1_2 = 2 or RAS = 1 and RB1 = 0 and RBL2 = 0 and ATM = 2 and CHEK1_2 = 2; otherwise 0
   inputs: RAS (activates), E2F3 (activates), RB1 (inhibits), RBL2 (inhibits), ATM (activates), CHEK1_2 (activates)
- E2F3: level 1 if RAS = 1 and RB1 = 0 and CHEK1_2 <= 1; level 2 if RAS = 1 and RB1 = 0 and CHEK1_2 = 2; otherwise 0
   inputs: RAS (activates), RB1 (inhibits), CHEK1_2 (activates)
- CyclinD1: level 1 if RAS = 0 and p16INK4a = 0 and p21CIP = 0 and AKT = 1 or RAS = 1 and p16INK4a = 0 and p21CIP = 0; otherwise 0
   inputs: RAS (activates), p16INK4a (inhibits), p21CIP (inhibits), AKT (activates)
- CyclinE1: level 1 if E2F1 = 0 and E2F3 >= 1 and CDC25A = 1 and RBL2 = 0 and p21CIP = 0 or E2F1 >= 1 and CDC25A = 1 and RBL2 = 0 and p21CIP = 0; otherwise 0
   inputs: E2F1 (activates), E2F3 (activates), CDC25A (activates), RBL2 (inhibits), p21CIP (inhibits)
- CyclinA: level 1 if E2F1 = 0 and E2F3 >= 1 and CDC25A = 1 and RBL2 = 0 and p21CIP = 0 or E2F1 >= 1 and CDC25A = 1 and RBL2 = 0 and p21CIP = 0; otherwise 0
   inputs: E2F1 (activates), E2F3 (activates), CDC25A (activates), RBL2 (inhibits), p21CIP (inhibits)
- CDC25A: level 1 if E2F1 = 0 and E2F3 >= 1 and RBL2 = 0 and CHEK1_2 = 0 or E2F1 >= 1 and RBL2 = 0 and CHEK1_2 = 0; otherwise 0
   inputs: E2F1 (activates), E2F3 (activates), RBL2 (inhibits), CHEK1_2 (inhibits)
- p16INK4a: level 1 if GrowthInhibitors = 1 and RB1 = 0; otherwise 0
   inputs: GrowthInhibitors (activates), RB1 (inhibits)
- RB1: level 1 if CyclinD1 = 0 and CyclinE1 = 0 and CyclinA = 0 and p16INK4a = 0; otherwise 0
   inputs: CyclinD1 (inhibits), CyclinE1 (inhibits), CyclinA (inhibits), p16INK4a (inhibits)
- RBL2: level 1 if CyclinD1 = 0 and CyclinE1 = 0; otherwise 0
   inputs: CyclinD1 (inhibits), CyclinE1 (inhibits)
- p21CIP: level 1 if GrowthInhibitors = 0 and CyclinE1 = 0 and TP53 = 1 and AKT = 0 or GrowthInhibitors = 1 and CyclinE1 = 0 and AKT = 0; otherwise 0
   inputs: GrowthInhibitors (activates), CyclinE1 (inhibits), TP53 (activates), AKT (inhibits)
- ATM: level 1 if DNAdamage = 1 and E2F1 = 0; level 2 if DNAdamage = 1 and E2F1 >= 1; otherwise 0
   inputs: DNAdamage (activates), E2F1 (activates)
- CHEK1_2: level 1 if E2F1 = 0 and ATM >= 1; level 2 if E2F1 >= 1 and ATM >= 1; otherwise 0
   inputs: E2F1 (activates), ATM (activates)
- MDM2: level 1 if RB1 = 0 and ATM = 0 and TP53 = 0 and p14ARF = 0 and AKT = 1 or RB1 = 0 and ATM = 0 and TP53 = 1 and p14ARF = 0; otherwise 0
   inputs: RB1 (inhibits), ATM (inhibits), TP53 (activates), p14ARF (inhibits), AKT (activates)
- TP53: level 1 if E2F1 <= 1 and ATM >= 1 and CHEK1_2 >= 1 and MDM2 = 0 or E2F1 = 2 and MDM2 = 0; otherwise 0
   inputs: E2F1 (activates), ATM (activates), CHEK1_2 (activates), MDM2 (inhibits)
- p14ARF: level 1 if E2F1 >= 1; otherwise 0
   inputs: E2F1 (activates)
- PTEN: level 1 if TP53 = 1; otherwise 0
   inputs: TP53 (activates)
- PI3K: level 1 if RAS = 1 and PTEN = 0 and GRB2 = 1; otherwise 0
   inputs: RAS (activates), PTEN (inhibits), GRB2 (activates)
- AKT: level 1 if PI3K = 1; otherwise 0
   inputs: PI3K (activates)
- GRB2: level 1 if EGFR = 0 and FGFR3 = 1 and GRB2 = 0 and SPRY = 0 or EGFR = 1; otherwise 0
   inputs: EGFR (activates), FGFR3 (activates), GRB2 (inhibits), SPRY (inhibits)
- SPRY: level 1 if RAS = 1; otherwise 0
   inputs: RAS (activates)